Organism: Homo sapiens
Source: Surfaceome, subclasses

Members (4):
1. SLC37A1, SLC37A2, SLC37A3, SLC37A4

Category: MFS;SLC;SLC37